IL21R
Organism: Homo sapiens
Protein name: Interleukin-21 receptor

Ligands in cell-cell communication lists:
IL21 (Interleukin-21): listed by Baccin 2019 (via LIANA), CellCall (via LIANA), CellTalkDB, ConnectomeDB2025, Guide to Pharmacology (via LIANA), HPMR (via LIANA), LRdb, NicheNet v1, NicheNet v2, OmniPath ligrecextra, Qiao 2014, Ramilowski 2015, connectomeDB2020, iTALK; secreted ligand; literature supported; stimulation; cytokine; PMID 11418623, 16424177, 21071413, 18988627, 23331499, 37339051, 22235133
IL22 (Interleukin-22): listed by CellCall (via LIANA), CellTalkDB, LIANA consensus, LRdb, OmniPath ligrecextra, Ramilowski 2015, iTALK; putative; cytokine; PMID 15546387
IL4 (Interleukin-4): listed by CellCall (via LIANA), Cellinker (via LIANA), LIANA consensus
IL2 (Interleukin-2): listed by NicheNet v1, Qiao 2014; predicted
D-Mannose: listed by MetaLinksDB; metabolite binding; score 800
L-Fucose: listed by MetaLinksDB; metabolite binding; score 800
Sulfate: listed by MetaLinksDB; metabolite binding; score 800